# Tricho-dento-osseous syndrome
KEGG disease H00487
Category: Congenital malformation

Tricho-dento-osseous syndrome (TDO) is a dysplasia with an autosomal dominant mode of inheritance. Mutation in DLX3 leads to the defects in hair, teeth, and bone.

## Genes
  DLX3 (distal-less homeobox 3)

## Classification
  Human diseases in ICD-11 classification > 20 Developmental anomalies > Multiple developmental anomalies or syndromes > LD27  Syndromes with skin or mucosal anomalies as a major feature

## Cross-references
  ICD-11: LD27.0Y
  ICD-10: Q82.4
  MeSH: C536549
  OMIM: 190320

## References
  Haldeman RJ et al. Increased bone density associated with DLX3 mutation in the tricho-dento-osseous syndrome. Bone 35:988-97 (2004) doi:10.1016/j.bone.2004.06.003
  Wright JT et al. DLX3 c.561_562delCT mutation causes attenuated phenotype of tricho-dento-osseous syndrome. Am J Med Genet A 146:343-9 (2008) doi:10.1002/ajmg.a.32132
  Duverger O et al. Molecular consequences of a frameshifted DLX3 mutant leading to Tricho-Dento-Osseous syndrome. J Biol Chem 283:20198-208 (2008) doi:10.1074/jbc.M709562200
